Pathogenetic Importance and Therapeutic Implications of NFKB in Lymphoid Malignancies
Pathogenetic Importance and Therapeutic Implications of NF-κB in Lymphoid Malignancies. Kian-Huat Lim, et al. Immunol Rev. ;246(1):359-378. PMC4094296, Fig. 3

The pathogenesis of ABC DLBCL involves constitutive activation of BCR, MyD88 and IL-6/IL-10 signaling pathway, promoting cell survival through NF-κB, STAT3 and PI3K signaling pathways. Signaling in these pathways is induced or accentuated by recurrent mutations in ABC DLBCL that affect CD79B, MyD88, CARD11 and A20 (denoted with and asterisk). Therapeutic targets in ABC DLBCL and exemplar small molecule inhibitors include: 1. Src-family kinase (Dasatinib) (); 2. SYK (fostamatinib/R406) (, ); 3. PI3Kδ (CAL-101) (, , ); 4. mTOR (rapamycin) (); 5. BTK (PCI-32765, Dasatinib) (); 6. PKCβ (Sotrastaurin) (, ); 7. MALT1 (, ); 8. IKKβ (MLN120B) (, , ); 9. HSP90 (geldanomycin) (, ); 10. IRAK4 (); 11. NEDD8-activating enzyme (NAE) (MLN4924); JAK1 (AZD1480) (, ); 12. Proteasome (bortezomib) ().

Automatic matches of the figure's words to Homo sapiens gene names (unchecked): BCR, MYD88, SYK, IRAK4, JAK1, IRAK1, BTK, STAT3, CARD11, MALT1, BCL10, MTOR
